Organism: Mus musculus

Ligands in cell-cell communication lists:
- Bmp4 (Bone morphogenetic protein 4): listed by ConnectomeDB2025; inferred from the human pair; PMID 31302030
- Tgfb1 (Transforming growth factor beta-1 proprotein): listed by ConnectomeDB2025; inferred from the human pair; PMID 31302030

Receptor: Cdcp1
Protein name: CUB domain-containing protein 1